Epithelial growth factor receptors (TGFBR/EGFR/KGFR) cellular signaling and their regulation by 16E5
Regulation of epithelial growth factor receptors by the oncoprotein E5 during the HPV16 differentiation-dependent life cycle. Mariano A. Molina, et al. Tumour Virus Res. 2025 Jun;19(NA). PMC11928765, F2

Epithelial growth factor receptors (TGFBR/EGFR/KGFR) cellular signaling and their regulation by 16E5. TGFBR canonical signaling starts with the activation of TGFBR2 by ligand binding (TGFβ). Next, the receptor recruits TGFBR1, and once activated it recruits the SMAD proteins 2/3. These proteins then recruit SMAD4 and form the SMAD protein complex (SMAD2/3/4) that initiates nuclear translocation. In turn, SMAD7/SMURF2 downregulate this signaling by the degradation of the SMAD2/3 complex. Likewise, TGFBR non-canonical signaling includes the activation of PI3K/AKT (1) and MAPK (2) pathways. EGFR/KGFR signalings start with their activation by ligand binding, for instance, EGF and KGF, respectively. Next, they can activate several pathways such as PI3K/AKT (1), MAPK (2), PLCγ/PKC (3), or STAT3 (4). These overall pathways result in the stimulation of their target genes in the nucleus that leads to the regulation of cell growth and proliferation (EGFR, TGFBR), cell differentiation (EGFR, KGFR), and EMT (TGFBR, FGFR2c). During the HPV life cycle, 16E5 downregulates TGFBR2, and therefore, the TGFβ signaling pathway. The oncoprotein may also upregulate EGFR by inhibiting both c-Cbl and v-ATPase, and therefore, preventing its degradation and endocytic traffic, respectively. This EGFR enhancement by 16E5 might result in the upregulation of Met, another growth factor receptor, and the inhibition of p27. Alternatively, 16E5 may downregulate KGFR and promote the expression of the variant FGFR2c as a result of FGFR2 splicing by ESRP1/2. 16E5 might also inhibit this receptor by downregulating PI3K/AKT pathways and upregulating p63; p63 upregulation might also be accomplished by the 16E5 inhibition of miR-203. In addition, 16E5 might downregulate p53 and p21. 16E5 might also downregulate miR-196a, leading to cell growth and proliferation

Automatic matches of the figure's words to Homo sapiens gene names (unchecked): EGFR, EGF, TGFA, HGF, FGF10, FGF2, SMAD7, SMAD2, SMURF2, SMAD3, GRB2, FRS2, ESRP1, ESRP2, TSC1, TSC2, RHEB, STAT3, SMAD4
